CHD6: pathway-derived functional interactions
Reactome functional interaction network. Organism: Homo sapiens.

CHD6 is acted on by [expression control] BATF, BCL11A, CHD2, EP300, FOS, IRF4, MEF2A, NFKB1, PAX5, PBX3, POU2F2, SP1, SPI1, TCF12, USF1, ZEB1.